Reaction: S-Adenosyl-L-methionine + Cytosine (in DNA) <-> S-Adenosyl-L-homocysteine + 5-Methylcytosine (in DNA) (SABIO-RK)
Pathways: Cysteine and methionine metabolism; Metabolic pathways
KEGG Reaction: R04858

Haemophilus parahaemolyticus: DNA (cytosine-5-)-methyltransferase (EC 2.1.1.37), hhaIM (P05102). Source: Functional analysis of Gln-237 mutants of HhaI methyltransferase (PMID 7899082).
  S-Adenosyl-L-methionine + Cytosine (in DNA) => 5-Methylcytosine (in DNA) + S-Adenosyl-L-homocysteine; rate law Michaelis-Menten; recombinant; 37 °C; concentration(5-Methylcytosine (in DNA)) 1e-09 to 1e-07 M, Km(5-Methylcytosine (in DNA)) 6.9e-08 M, kcat 0.05333 s^-1, kcat/Km(5-Methylcytosine (in DNA)) 7.7e+05 M^-1 s^-1, Vmax 1.45e-06 M s^-1 g^-1, concentration(S-Adenosyl-L-methionine) 1.3e-06 M, concentration(unknown compound) 5e-11 M
  Cytosine (in DNA) + S-Adenosyl-L-methionine => S-Adenosyl-L-homocysteine + 5-Methylcytosine (in DNA); concentration(S-Adenosyl-L-methionine) 1.3e-06 M, concentration(Enzyme) 5e-11 to 1e-09 M, concentration(5-Methylcytosine (in DNA)) 1e-09 to 1e-07 M, kcat/Km(5-Methylcytosine (in DNA)) 7e+04 M^-1 s^-1, kcat 0.005833 s^-1, Km(5-Methylcytosine (in DNA)) 8.1e-08 M, Vmax 1.583e-07 M s^-1 g^-1
  Cytosine (in DNA) + S-Adenosyl-L-methionine => S-Adenosyl-L-homocysteine + 5-Methylcytosine (in DNA); concentration(S-Adenosyl-L-methionine) 1.3e-06 M, kcat/Km(5-Methylcytosine (in DNA)) 1.1e+05 M^-1 s^-1, Vmax 6.667e-07 M s^-1 g^-1, concentration(5-Methylcytosine (in DNA)) 1e-09 to 1e-07 M, kcat 0.025 s^-1, Km(5-Methylcytosine (in DNA)) 2.21e-07 M, concentration(Enzyme) 1e-09 M
  Cytosine (in DNA) + S-Adenosyl-L-methionine => S-Adenosyl-L-homocysteine + 5-Methylcytosine (in DNA); concentration(Enzyme) 5e-11 to 1e-09 M, concentration(S-Adenosyl-L-methionine) 1.3e-06 M, Km(5-Methylcytosine (in DNA)) 1.41e-07 M, kcat 0.003333 s^-1, Vmax 9.833e-08 M s^-1 g^-1, kcat/Km(5-Methylcytosine (in DNA)) 3e+04 M^-1 s^-1, concentration(5-Methylcytosine (in DNA)) 1e-09 to 1e-07 M
  S-Adenosyl-L-methionine + Cytosine (in DNA) => 5-Methylcytosine (in DNA) + S-Adenosyl-L-homocysteine; Vmax 6.333e-07 M s^-1 g^-1, concentration(5-Methylcytosine (in DNA)) 1e-09 to 1e-07 M, concentration(S-Adenosyl-L-methionine) 1.3e-06 M, kcat/Km(5-Methylcytosine (in DNA)) 1.9e+05 M^-1 s^-1, concentration(Enzyme) 5e-11 to 1e-09 M, Km(5-Methylcytosine (in DNA)) 1.2e-07 M, kcat 0.02333 s^-1
  Cytosine (in DNA) + S-Adenosyl-L-methionine => S-Adenosyl-L-homocysteine + 5-Methylcytosine (in DNA); concentration(Enzyme) 5e-11 to 1e-09 M, concentration(S-Adenosyl-L-methionine) 1.3e-06 M, Km(5-Methylcytosine (in DNA)) 1.33e-07 M, Vmax 1e-07 M s^-1 g^-1, kcat 0.003833 s^-1, concentration(5-Methylcytosine (in DNA)) 1e-09 to 1e-07 M, kcat/Km(5-Methylcytosine (in DNA)) 2.8e+04 M^-1 s^-1
  S-Adenosyl-L-methionine + Cytosine (in DNA) => S-Adenosyl-L-homocysteine + 5-Methylcytosine (in DNA); rate law Michaelis-Menten; recombinant; 37 °C; concentration(unknown compound) 5e-11 M, concentration(S-Adenosyl-L-methionine) 1e-09 to 1e-07 M, Km(S-Adenosyl-L-methionine) 1.5e-08 M
  Cytosine (in DNA) + S-Adenosyl-L-methionine => S-Adenosyl-L-homocysteine + 5-Methylcytosine (in DNA); Km(S-Adenosyl-L-methionine) 1.7e-08 M, concentration(Enzyme) 5e-11 to 1e-09 M, concentration(S-Adenosyl-L-methionine) 1e-09 to 1e-07 M
  Cytosine (in DNA) + S-Adenosyl-L-methionine => 5-Methylcytosine (in DNA) + S-Adenosyl-L-homocysteine; concentration(Enzyme) 1e-09 M, concentration(S-Adenosyl-L-methionine) 1e-09 to 1e-07 M, Km(S-Adenosyl-L-methionine) 2.4e-08 M
  Cytosine (in DNA) + S-Adenosyl-L-methionine => 5-Methylcytosine (in DNA) + S-Adenosyl-L-homocysteine; concentration(Enzyme) 5e-11 to 1e-09 M, Km(S-Adenosyl-L-methionine) 1.8e-08 M, concentration(S-Adenosyl-L-methionine) 1e-09 to 1e-07 M
  Cytosine (in DNA) + S-Adenosyl-L-methionine => 5-Methylcytosine (in DNA) + S-Adenosyl-L-homocysteine; Km(S-Adenosyl-L-methionine) 2.4e-08 M, concentration(S-Adenosyl-L-methionine) 1e-09 to 1e-07 M, concentration(Enzyme) 5e-11 to 1e-09 M
  Cytosine (in DNA) + S-Adenosyl-L-methionine => 5-Methylcytosine (in DNA) + S-Adenosyl-L-homocysteine; concentration(S-Adenosyl-L-methionine) 1e-09 to 1e-07 M, Km(S-Adenosyl-L-methionine) 1.7e-08 M, concentration(Enzyme) 5e-11 to 1e-09 M